Curated model of A. baumannii AB5075 (BioModels MODEL2406250009): Terpenoid backbone biosynthesis
Organism: Acinetobacter baumannii AB5075
10 reactions and 12 genes.
The model assigns no subsystems; reactions are grouped by the KEGG pathway of their KEGG reaction, so a group may be only a fragment of its pathway.

1. Dimethylallyltranstransferase (DMATT), EC 2.5.1.1
   Dimethylallyl diphosphate + Isopentenyl diphosphate => Geranyl diphosphate + Diphosphate  (cytosol)
   Genes: ABUW_0819

2. Geranyltranstransferase (GRTT), EC 2.5.1.10
   Geranyl diphosphate + Isopentenyl diphosphate => Farnesyl diphosphate + Diphosphate  (cytosol)
   Genes: ABUW_0819

3. Octaprenyl pyrophosphate synthase (OCTDPS), EC 2.5.1.90
   Farnesyl diphosphate + 5 Isopentenyl diphosphate => All-trans-Octaprenyl diphosphate + 5 Diphosphate  (cytosol)
   Genes: ABUW_0847

4. 1-deoxy-D-xylulose 5-phosphate synthase (DXPS), EC 2.2.1.7
   Glyceraldehyde 3-phosphate + H+ + Pyruvate => CO2 + 1-deoxy-D-xylulose 5-phosphate  (cytosol)
   Genes: ABUW_0379

5. 1-deoxy-D-xylulose reductoisomerase (DXPRIi), EC 1.1.1.267
   1-deoxy-D-xylulose 5-phosphate + H+ + NADPH => 2-C-methyl-D-erythritol 4-phosphate + NADP+  (cytosol)
   Genes: ABUW_1739

6. 2-C-methyl-D-erythritol 4-phosphate cytidylyltransferase (MEPCT), EC 2.7.7.60
   2-C-methyl-D-erythritol 4-phosphate + CTP + H+ => 4-(cytidine 5'-diphospho)-2-C-methyl-D-erythritol + Diphosphate  (cytosol)
   Genes: ABUW_1830

7. 4-(cytidine 5'-diphospho)-2-C-methyl-D-erythritol kinase (CDPMEK), EC 2.7.1.148
   4-(cytidine 5'-diphospho)-2-C-methyl-D-erythritol + ATP => 2-phospho-4-(cytidine 5'-diphospho)-2-C-methyl-D-erythritol + ADP + H+  (cytosol)
   Genes: ABUW_3092

8. 2-C-methyl-D-erythritol 2,4-cyclodiphosphate synthase (MECDPS), EC 4.6.1.12
   2-phospho-4-(cytidine 5'-diphospho)-2-C-methyl-D-erythritol => 2-C-methyl-D-erythritol 2,4-cyclodiphosphate + CMP  (cytosol)
   Genes: ABUW_1728

9. Acetyl-CoA C-acetyltransferase (ACACT1r), EC 2.3.1.9
   2 Acetyl-CoA <=> Acetoacetyl-CoA + CoA  (cytosol)
   Genes: ABUW_1872 or ABUW_0647 or ABUW_0638 or ABUW_1674 or ABUW_3573

10. 3-ketoacyl-CoA thiolase (KAT1), EC 2.3.1.9
   Acetoacetyl-CoA + CoA => 2 Acetyl-CoA  (cytosol)
   Genes: ABUW_1674 or ABUW_0647 or ABUW_3573

Genes: ABUW_1872, ABUW_0647, ABUW_0638, ABUW_1674, ABUW_3573, ABUW_3092, ABUW_0819, ABUW_1739, ABUW_0379, ABUW_1728, ABUW_1830, ABUW_0847